MNXR168241: 23S rRNA (adenine(2503)-C(2))-methyltransferase

Reaction: 2 oxidized [2Fe-2S]-[ferredoxin] + 2-methyladenosine(2503) in 23S rRNA + S-adenosyl-L-homocysteine + 5'-deoxyadenosine + L-methionine = 2 reduced [2Fe-2S]-[ferredoxin] + adenosine(2503) in 23S rRNA + 2 S-adenosyl-L-methionine
Not balanced or not checked.
EC numbers: 2.1.1.192 (23S rRNA (adenine(2503)-C(2))-methyltransferase)

The same reaction in each source database:
- Rhea 42916: adenosine(2503) in 23S rRNA + 2 reduced [2Fe-2S]-[ferredoxin] + 2 S-adenosyl-L-methionine = 2-methyladenosine(2503) in 23S rRNA + 5'-deoxyadenosine + L-methionine + 2 oxidized [2Fe-2S]-[ferredoxin] + S-adenosyl-L-homocysteine
